EC 1.12.98.4: sulfhydrogenase (BRENDA) (part 1 of 2)
Reaction: H2 + (sulfide)n = hydrogen sulfide + (sulfide)n-1
Class: Oxidoreductases > Acting on hydrogen as donor > With other, known, physiological acceptors
Synonyms: EC 1.97.1.3, H-II, H2:sulfuroxidoreductase complex, hydrogenase II, NiFe sulfhydrogenase, polysulfide dehydrogenase, polysulfide reductase, reductase, sulfur, SH2ase, sulfhydrogenase, sulfur reductase, sulhydrogenase
BRENDA pathways: hydrogen production; sulfate reduction
MetaCyc pathways: sulfur reduction I; sulfur reduction II (via polysulfide)

Protein:
- Desulfomicrobium baculatum, Desulfomicrobium baculatum 9974, Desulfuromonas acetexigens, Desulfuromonas acetexigens 2873, Desulfuromonas acetoxidans, Desulfuromonas acetoxidans 5071, Wolinella succinogenes, Sulfurospirillum deleyianum, Pyrococcus furiosus, Thermotoga neapolitana, Pyrodictium abyssi, Acidianus ambivalens, Acidithiobacillus ferrooxidans, Acidithiobacillus ferrooxidans NASF-1, Aquifex aeolicus, Rhodobacter capsulatus [Zöphel 1988, Schröder 1988, Z๖phel 1991, Klimmek 1999, Fauque 1994, Jankielewicz 1994, Arendsen 1995, Childers 1994, Keller 2001, Laska 2000, Ng 2000, Ma 1993, Laska 2003, Guiral 2005, Schneider 1996, Yang 2010, Ma 1994]
- DSM 1740; enzyme formed during growth at the expense of sulfur reduction by formate; Wolinella succinogenes [Fauque 1994]
- TAG 11, a sulfur-reducing complex; Pyrodictium abyssi [Dirmeier 1998]
- formerly called Spirillum sp. strain 5175, enzyme formed during growth with sulfur, DSM 6946; Sulfurospirillum deleyianum [Zöphel 1988]
- production of H2S, when grown in a medium containing ferrous ions, elemental sulfur and L-glutamic acid; thermophilic iron-oxidizing bacterium strain TI-1 [Sugio 1998]
- strain Gö20; Desulfuromusa succinoxidans, Desulfuromusa succinoxidans Go20 [Zöphel 1988]
- hydA (E7FI44) (AND Q8U2E5 AND Q8U2E4 AND E7FHU4 E7FI44: alpha-subunit, Q8U2E5: beta-subunit, Q8U2E4: gamma-subunit, E7FHU4: delta-subunit); Pyrococcus furiosus [Selvaggi 1999]
- hydA (E7FI44), hydB (Q8U2E5), hydD (E7FHU4), hydG (Q8U2E4) (E7FI44: subunit alpha, Q8U2E5: subunit beta, E7FHU4: subunit delta, Q8U2E4: subunit gamma. Heterotetrameric complex where the alpha and delta subunits function as a hydrogenase (EC 1.12.1.3) while the beta and gamma subunits function as sulfur reductase); Pyrococcus furiosus [Pedroni 1995]
- hydA (E7FI44), hydB (Q8U2E5), hydG (Q8U2E4), hydD (E7FHU4) (E7FI44: alpha-subunit, Q8U2E5: beta-subunit, Q8U2E4: gamma-subunit, E7FHU4: delta-subunit); Pyrococcus furiosus [Silva 1999]
- shyA (E7FHC4), shyB (E7FHN9), shyC (E7FHW8), shyD (E7FHF8) (subunits alpha, beta, gamma and delta); Pyrococcus furiosus [Ma 2000]

Reaction and mechanism:
- H2 + (sulfide)n = hydrogen sulfide + (sulfide)n-1 (a sulfur-reducing complex including hydrogenase, a sulfur reductase and electron-transferring components described); Pyrodictium abyssi, Acidianus ambivalens [Dirmeier 1998, Keller 2001, Laska 2000]
- H2 + (sulfide)n = hydrogen sulfide + (sulfide)n-1 (mechanism); Wolinella succinogenes [Klimmek 1999, Jankielewicz 1994]
- H2 + (sulfide)n = hydrogen sulfide + (sulfide)n-1 (polysulfide appears to be the soluble intermediate in the sulfur reduction); Wolinella succinogenes [Fauque 1994]
- H2 + (sulfide)n = hydrogen sulfide + (sulfide)n-1 (sulfur can be reduced with hydrogen as donor in the presence of hydrogenase); Sulfurospirillum deleyianum, Wolinella succinogenes [Zöphel 1988, Fauque 1994]
- H2 + (sulfide)n = hydrogen sulfide + (sulfide)n-1 (two enzymes are involved in the production of H2S: the sulfur reductase and the thiosulfate reductase); thermophilic iron-oxidizing bacterium strain TI-1 [Sugio 1998]
- H2 + (sulfide)n = hydrogen sulfide + (sulfide)n-1 (two enzymes: hydrogenase with sulfur reductase activity and an NADPH-utilizing polysulfide dehydrogenase are detected); Thermotoga neapolitana [Childers 1994]
- H2 + (sulfide)n = hydrogen sulfide + (sulfide)n-1 (two proteins occur: polysulfide reductase and sulfide dehydrogenase or Sud or flavo-cytochrome-C-sulfide dehydrogenase or polysulfide-sulfur transferase, CAS REG. NO.: 128826-29-9, EC Number: 1.8._._, the second enzyme has been proposed to transfer polysulfide-sulfur to the active site of polysulfide reductase); Wolinella succinogenes [Klimmek 1999]

Natural substrates and products:
- sulfur -> H2S; Wolinella succinogenes [Klimmek 1999]
- sulfur -> H2S (constitutive membrane-bound enzyme); Sulfurospirillum deleyianum [Zöphel 1988, Z๖phel 1991]
- sulfur -> H2S (reduction is coupled to the phosphorylation of ADP with phosphate in the catabolism of some anaerobic microorganisms); Wolinella succinogenes, Sulfurospirillum deleyianum [Fauque 1994]
- sulfur; comment, then products: functional sulfur reductase that operates in the electron transport chain from fumarate to sulfur together with formate dehydrogenase, a membrane-bound and a cytoplasmic sulfur reductase H2S; Wolinella succinogenes [Schröder 1988]

Substrates and products:
- ferredoxin from Pyrococcus furiosus is not an efficient electron carrier; Pyrococcus furiosus [Ma 2000]
- ferredoxin is not an effective electron donor for Pyrococcus furiosus sulfhydrogenase. NAD+ is not reduced; Pyrococcus furiosus [Ma 1994]
- no substrate: dimethyl sulfoxide, thiosulfate. Presence of NADPH increases the sulfur reducing activity. Hydrogenase reaction ond sulfur reduction by enzyme are energetically coupled but take place in two separate complexes. Electron transfer is mediated by quinones; Aquifex aeolicus [Guiral 2005]
- no substrates are sulfite, thiosulfate, tetrathionate; Sulfurospirillum deleyianum, thermophilic iron-oxidizing bacterium strain TI-1 [Zöphel 1988, Sugio 1998]
- sulfur can be reduced by photochemical reduction in the presence of phenosafranin; Sulfurospirillum deleyianum [Zöphel 1988, Z๖phel 1991, Fauque 1994]
- disulfide + electron donor -> H2S (cystine and cystamine, minimal activities, PDH); Thermotoga neapolitana [Childers 1994]
- H2 + benzyl viologen -> H2S + reduced benzyl viologen (highest activity); Pyrococcus furiosus [Ma 2000]
- H2 + methyl viologen -> H2S + reduced methyl viologen; Pyrococcus furiosus [Ma 2000]
- H2 + methyl viologen <=> H2S + reduced methyl viologen; Pyrococcus furiosus [Ma 1994]
- H2 + NADP+ <=> H2S + NADPH + H+; Pyrococcus furiosus [Ma 1994]
- H2 + polysulfide(n) <=> H2S + polysulfide(n-1); Pyrococcus furiosus [Ma 2000, Ma 1993]
- H2S + NADH + H+ <=> H2 + NAD+ (NADH is a very inefficient electron carrier for sulfhydrogenase); Pyrococcus furiosus [Ma 1994]
- H2S + NADPH + H+ <=> H2 + NADP+; Pyrococcus furiosus [Ma 1994]
- NADPH + H+ + polysulfide(n) <=> NADP+ + polysulfide(n-1); Pyrococcus furiosus [Ma 2000]
- organic trisulfides + electron donor -> H2S + oxidized electron donor; Sulfurospirillum deleyianum [Fauque 1994]
- organic trisulfides + electron donor -> H2S + oxidized electron donor (R: CH2CH(COOH)NH2, CH2CH2SO3Na or CH2CH2COONa, reduced at a rate comparable to elemental sulfur); Sulfurospirillum deleyianum [Zöphel 1988]
- organic trisulfides + electron donor -> H2S + oxidized electron donor (i.e. (R-S-S-S-R)2, R: CH2CH2NH2); Sulfurospirillum deleyianum [Zöphel 1988, Z๖phel 1991]
- polysulfide + electron donor -> H2S + oxidized electron donor; Wolinella succinogenes, Sulfurospirillum deleyianum [Klimmek 1999, Fauque 1994]
- polysulfide + electron donor -> H2S + oxidized electron donor (comparable to colloidal sulfur); Sulfurospirillum deleyianum [Zöphel 1988]
- polysulfide + electron donor -> H2S + oxidized electron donor (highest activity, NADH and NADPH as electron donors for PDH, hydrogen alone can reduce polysulfide via sulfhydrogenase, but the amount of this activity is minimal compared with that of PDH); Thermotoga neapolitana [Childers 1994]
- polysulfide + electron donor -> H2S + oxidized electron donor (polysulfide appears to be the soluble intermediate in the sulfur reduction, electron-transport-coupled phosphorylation); Wolinella succinogenes [Fauque 1994, Jankielewicz 1994]
- polysulfide + H2 -> H2S; Aquifex aeolicus [Guiral 2005]
- S + H2 -> H2S; Aquifex aeolicus [Guiral 2005]
- sulfur + electron donor -> H2S + oxidized electron donor; Desulfomicrobium baculatum, Desulfuromonas acetoxidans, Desulfuromonas acetexigens, Desulfuromusa succinoxidans, Desulfuromonas acetexigens 2873, Desulfomicrobium baculatum 9974, Desulfuromonas acetoxidans 5071, Desulfuromusa succinoxidans Go20, Sulfurospirillum deleyianum, Pyrococcus furiosus, Acidithiobacillus ferrooxidans, Acidithiobacillus ferrooxidans NASF-1 [Zöphel 1988, Z๖phel 1991, Fauque 1994, Arendsen 1995, Ng 2000]
- sulfur + electron donor -> H2S + oxidized electron donor (colloidal sulfur but not sulfur flower or precipitated sulfur); Wolinella succinogenes [Klimmek 1999]
- sulfur + electron donor -> H2S + oxidized electron donor (electron donor: NADH or NAPDH); Thermotoga neapolitana [Childers 1994]
- sulfur + electron donor -> H2S + oxidized electron donor (electron donor: NADH, NADPH not); thermophilic iron-oxidizing bacterium strain TI-1 [Sugio 1998]
- sulfur + electron donor -> H2S + oxidized electron donor (electron donor: formate); Wolinella succinogenes [Jankielewicz 1994]
- sulfur + electron donor -> H2S + oxidized electron donor (electron donor: molecular hydrogen); Wolinella succinogenes, Pyrodictium abyssi [Fauque 1994, Jankielewicz 1994, Dirmeier 1998, Keller 2001]
- sulfur + electron donor -> H2S + oxidized electron donor (elemental: best results with colloidal Janek sulfur, hydrophilic sulfur yields generally lower activities); Sulfurospirillum deleyianum [Zöphel 1988]
- sulfur + electron donor electron donor: formate; products: H2S + oxidized electron donor CO2; Wolinella succinogenes [Schröder 1988]
- sulfur + H2 -> H2S (in solubilized membrane fraction no activity is detected without the addition of electron carriers: 2,3-dimethylnaphthoquinone, plastoquinone or horse heart cytochrome c); Acidianus ambivalens [Laska 2003]
- sulfur functional sulfur reductase that operates in the electron transport chain from fumarate to sulfur together with formate dehydrogenase, a membrane-bound and a cytoplasmic sulfur reductase; products: H2S; Wolinella succinogenes [Schröder 1988]
- tetrasulfide + electron donor -> H2S + oxidized electron donor (comparable to colloidal sulfur); Sulfurospirillum deleyianum [Zöphel 1988]
- tetrathionate + H2 -> ? + H+; Aquifex aeolicus [Guiral 2005]

Cofactors:
- [2Fe-2S]-center (contains 1 [2Fe-2S] center); Pyrococcus furiosus [Ma 2000]
- [2Fe-2S]-center (the gamma-subunit contains one 2Fe-2S cluster); Pyrococcus furiosus [Silva 1999]
- [4Fe-4S]-center (contains 2 [4Fe-4S]-centers); Pyrococcus furiosus [Ma 2000]
- [4Fe-4S]-center (the beta subunit contains at least two [4Fe-4S] cubanes. The delta-subunit contains three [4Fe-4S] cubanes); Pyrococcus furiosus [Silva 1999]
- [Ni-Fe]-center (the alpha-subunit carries the NiFe dinuclear center); Pyrococcus furiosus [Silva 1999]
- FAD (contains 0.83 FAD per mol enzyme); Pyrococcus furiosus [Ma 2000]
- FAD (the gamma-subunit contains one FAD molecule); Pyrococcus furiosus [Silva 1999]
- molybdopterin; Aquifex aeolicus [Guiral 2005]
- molybdopterin (bis(molybdopterin guanine dinucleotide)molybdenum); Rhodobacter capsulatus [Schneider 1996]
- NADH (NADPH and NADH are equally efficient as electron donors for H2 production); Pyrococcus furiosus [Ma 2000]
- NADPH (NADPH and NADH are equally efficient as electron donors for H2 production); Pyrococcus furiosus [Ma 2000]
- NADPH (addition increases activity); Acidianus ambivalens [Laska 2003]

Metals and ions:
- Cu (1.2 mol per mol protein); Pyrodictium abyssi [Dirmeier 1998, Keller 2001]
- Fe; Wolinella succinogenes [Klimmek 1999]
- Fe ((2Fe-2S)-cluster 17 atoms of Fe per 153300 g of enzyme); Pyrococcus furiosus [Arendsen 1995]
- Fe (0.12 mM nonheme iron per g protein, Psr B (Fe-S)-centers); Wolinella succinogenes [Fauque 1994]
- Fe (50-55 mol iron per mol protein); Pyrodictium abyssi [Dirmeier 1998, Keller 2001]
- Fe (iron-sulfur (non-heme) protein); Sulfurospirillum deleyianum, Wolinella succinogenes [Z๖phel 1991, Fauque 1994]
- Fe (low temperature EPR investigations); Sulfurospirillum deleyianum [Z๖phel 1991]
- Fe 1 or 2 FeS-clusters per subunit; Wolinella succinogenes [Schröder 1988]
- Fe iron-sulfur (non-heme) protein; Wolinella succinogenes [Schröder 1988]
- Fe2+ (contains 21 atoms iron per mol enzyme); Pyrococcus furiosus [Ma 2000]
- Iron (sequence is predicted to carry four [4Fe-4S] clusters); Aquifex aeolicus [Guiral 2005]
- Iron (the alpha-subunit carries the NiFe dinuclear center); Pyrococcus furiosus [Silva 1999]
- Mo (enzym contains molybdenum 0.006 mmol/g protein bound to a pterin dinucleotide); Wolinella succinogenes [Fauque 1994]
- Mo (molybdo-enzyme containing molybdopterin guanine dinucleotide, enzyme preparation 1: 0.0026 mmol/g protein, enzyme preparation 2: 0.006 mol/g protein); Wolinella succinogenes [Jankielewicz 1994]
- Mo (not detected); Pyrodictium abyssi [Keller 2001]
- Molybdenum (bound to the cis-dithiolene group of only one molybdopterin guanine dinucleotide molecule); Rhodobacter capsulatus [Schneider 1996]
- Ni (0.74 Ni atoms per 153300 g of enzyme); Pyrococcus furiosus [Arendsen 1995]
- Ni (1.6 mol per mol protein); Pyrodictium abyssi [Dirmeier 1998, Keller 2001]
- Ni2+ (contains 0.9 atoms nickel per mol enzyme); Pyrococcus furiosus [Ma 2000]
- Ni2+ (contains nickel); Pyrococcus furiosus [Ma 1994]
- Nickel (the alpha-subunit carries the NiFe dinuclear center); Pyrococcus furiosus [Silva 1999]

Activators (+):
- all organisms except Spirillum sp. require an external hydrogenase for assay; Sulfurospirillum deleyianum [Zöphel 1988]
- no cytochrome c3, c7 or b involved; Sulfurospirillum deleyianum, Wolinella succinogenes [Z๖phel 1991, Fauque 1994]
- no quinione, but enzyme complex contains cytochrome c and has two additional cytochromes, probably of b-type; Pyrodictium abyssi [Dirmeier 1998, Keller 2001]
- 8-hydroxyquinoline; thermophilic iron-oxidizing bacterium strain TI-1 [Sugio 1998]
- anthraquinone-2-sulfonate (activation, in vitro electron donor); Sulfurospirillum deleyianum [Z๖phel 1991]
- cysteamine (increase of activity); Sulfurospirillum deleyianum [Zöphel 1988]
- cysteine (increase of activity); Sulfurospirillum deleyianum [Zöphel 1988]
- ethylenediaminetetraacetic acid; thermophilic iron-oxidizing bacterium strain TI-1 [Sugio 1998]
- GSH; Sulfurospirillum deleyianum [Fauque 1994]
- GSH (reduced form of glutathione, increase of activity); Sulfurospirillum deleyianum [Zöphel 1988]
- NADPH (presence of NADPH increases the sulfur reduction activity, but NADPH alone cannot be used as electron donor); Aquifex aeolicus [Guiral 2005]
- no lipophilic quinone, e.g. menaquinone (vitamin K2) involved, cytochrome b, c or covalently bound FAD are no cofactors; Wolinella succinogenes [Schröder 1988]

Inhibitors (-):
- no inhibition by rotenone, dicoumarol, antimycin A, NaN3, sodium dithiocarbamate; Sulfurospirillum deleyianum [Zöphel 1988]
- 1,10-phenanthroline; thermophilic iron-oxidizing bacterium strain TI-1 [Sugio 1998]
- 2-(n-heptyl)-4-hydroxyquinoline N-oxide (not affected by); Pyrodictium abyssi [Dirmeier 1998]
- 2-(n-heptyl)-4-hydroxyquinoline N-oxide (strong in manometric assay); Sulfurospirillum deleyianum [Zöphel 1988]
- cystamine; Sulfurospirillum deleyianum [Zöphel 1988]
- cystine; Sulfurospirillum deleyianum [Zöphel 1988]
- GSSG (90% loss of activity); Sulfurospirillum deleyianum [Zöphel 1988]
- iodoacetic acid; thermophilic iron-oxidizing bacterium strain TI-1 [Sugio 1998]
- N-ethylmaleimide; thermophilic iron-oxidizing bacterium strain TI-1 [Sugio 1998]
- p-chloromercuribenzene sulfonic acid; Sulfurospirillum deleyianum [Zöphel 1988]
- potassium tetrathionate; thermophilic iron-oxidizing bacterium strain TI-1 [Sugio 1998]
- Quinacrine (strong); Sulfurospirillum deleyianum [Zöphel 1988]
- sodium dithionate; thermophilic iron-oxidizing bacterium strain TI-1 [Sugio 1998]
- sodium sulfite; thermophilic iron-oxidizing bacterium strain TI-1 [Sugio 1998]
- sodium thiosulfate; thermophilic iron-oxidizing bacterium strain TI-1 [Sugio 1998]

KM:
- 0.04 mM for NADP+ (at pH 8.0, 80°C); Pyrococcus furiosus [Ma 1994]
- 0.15 mM for Polysulfide (PDH); Thermotoga neapolitana [Childers 1994]
- 0.2 mM for NADPH (at pH 8.0, 80°C); Pyrococcus furiosus [Ma 1994]
- 3 mM for NADH (at pH 8.0, 80°C); Pyrococcus furiosus [Ma 1994]
- 5 mM for methyl viologen (at pH 8.0, 80°C); Pyrococcus furiosus [Ma 1994]

Specific activity:
- spec. act. for the PDH are 12 to 48fold higher than for sulfhydrogenase; Thermotoga neapolitana [Childers 1994]
- 0.026 µmol/min/mg (crude extract); Desulfuromonas acetoxidans [Zöphel 1988]
- 0.04 µmol/min/mg (crude extract); Desulfuromusa succinoxidans [Zöphel 1988]
- 0.043 µmol/min/mg (crude extract); Desulfomicrobium baculatum [Zöphel 1988]
- 0.07 µmol/min/mg (crude extract); Desulfuromonas acetexigens [Zöphel 1988]
- 0.27 µmol/min/mg (crude extract); Sulfurospirillum deleyianum [Zöphel 1988, Fauque 1994]
- 2.73 µmol/min/mg; thermophilic iron-oxidizing bacterium strain TI-1 [Sugio 1998]
- 350 µmol/min/mg (preparation 2); Wolinella succinogenes [Jankielewicz 1994]
- 7.56 µmol/min/mg (at 100°C); Pyrodictium abyssi [Dirmeier 1998, Keller 2001]
- 700 µmol/min/mg (preparation 1); Wolinella succinogenes [Jankielewicz 1994]
- 732 µmol/min/mg; Wolinella succinogenes [Fauque 1994]

Expression:
- down-regulated (expression is repressed by SurR an archaeal transcriptional regulator and a key regulator involved in primary sulfur response); Pyrococcus furiosus [Yang 2010]

Localisation:
- cytoplasm; Desulfomicrobium baculatum, Desulfuromonas acetoxidans, Desulfuromonas acetexigens, Desulfuromusa succinoxidans, Wolinella succinogenes, Pyrococcus furiosus [Zöphel 1988, Schröder 1988, Arendsen 1995, Ma 2000]
- cytoplasm (location of catalytic subunit); Aquifex aeolicus [Guiral 2005]
- cytoplasm (no activity); Sulfurospirillum deleyianum [Zöphel 1988, Z๖phel 1991]
- cytosol; thermophilic iron-oxidizing bacterium strain TI-1 [Sugio 1998]
- membrane; Desulfomicrobium baculatum, Desulfuromonas acetoxidans, Sulfurospirillum deleyianum, Desulfuromonas acetexigens, Desulfuromusa succinoxidans, Pyrodictium abyssi [Zöphel 1988, Z๖phel 1991, Fauque 1994, Dirmeier 1998]
- membrane (bound to); Acidianus ambivalens [Laska 2003]
- membrane (location of subunit C); Aquifex aeolicus [Guiral 2005]
- membrane (oriented toward the periplasmic side); Wolinella succinogenes [Fauque 1994]
- membrane main activity membrane-bound; Wolinella succinogenes [Schröder 1988]

Subunits:
- SDS-PAGE, Psr A: 85000 Da and Psr B: 23000 Da, amount to approximately 70% of the total protein and are present at nearly equimolar quantities, Psr C not identified; Wolinella succinogenes [Fauque 1994]
- four subunits: 110000, 66000, 39000 and 29000 Da; Acidianus ambivalens [Laska 2000]
- nine major polypeptides with molecular masses of 82000, 72000, 65000, 50000, 47000, 42000, 40000, 30000 and 24000 Da; Pyrodictium abyssi [Dirmeier 1998, Keller 2001]
- three subunits: 54000, 36000 and 35000 Da, SDS-PAGE; Acidithiobacillus ferrooxidans [Ng 2000]
- dimer 2 * 85000, SDS-PAGE; Wolinella succinogenes [Schröder 1988]
- heterotetramer (1 * 52000 + 1 * 39000 + 1 * 30000 + 1 * 24000, SDS-PAGE); Pyrococcus furiosus [Ma 2000]
- heterotetramer (alphabetagammadelta hetreotetramer, 1 * 48700 + 1 * 41800 + 33200 + 29600); Pyrococcus furiosus [Silva 1999]
- heterotetramer (four subunits, alpha: 45000, beta: 43000, gamma: 31000, delta: 28000, SDS-PAGE); Pyrococcus furiosus [Arendsen 1995]
- homodimer (2 * 48000, SDS-PAGE); thermophilic iron-oxidizing bacterium strain TI-1 [Sugio 1998]
- monomer (1 * 85033, calculated and crystallization data); Rhodobacter capsulatus [Schneider 1996]
- tetramer (heterotetrameric complex where the alpha and delta subunits function as a hydrogenase (EC 1.12.1.3) while the beta and gamma subunits function as sulfur reductase); Pyrococcus furiosus [Pedroni 1995]

Molecular weight:
- 120000 Da; Acidithiobacillus ferrooxidans [Ng 2000]
- 135000 Da (gel-filtration); Pyrococcus furiosus [Arendsen 1995]
- 153300 Da (SDS-PAGE); Pyrococcus furiosus [Arendsen 1995]
- 200000 calculated from sedimentation coefficient obtained by sucrose density gradient centrifugation and Stokes radius obtained from gel filtration; Wolinella succinogenes [Schröder 1988]
- 24000 Da (1 * 52000 + 1 * 39000 + 1 * 30000 + 1 * 24000, SDS-PAGE); Pyrococcus furiosus [Ma 2000]
- 30000 Da (1 * 52000 + 1 * 39000 + 1 * 30000 + 1 * 24000, SDS-PAGE); Pyrococcus furiosus [Ma 2000]
- 320000 Da (gel filtration); Pyrococcus furiosus [Ma 2000]
- 39000 Da (1 * 52000 + 1 * 39000 + 1 * 30000 + 1 * 24000, SDS-PAGE); Pyrococcus furiosus [Ma 2000]
- 48000 Da (2 * 48000, SDS-PAGE); thermophilic iron-oxidizing bacterium strain TI-1 [Sugio 1998]
- 52000 Da (1 * 52000 + 1 * 39000 + 1 * 30000 + 1 * 24000, SDS-PAGE); Pyrococcus furiosus [Ma 2000]
- 52000 Da (enzym complex, gel-filtration); Pyrodictium abyssi [Dirmeier 1998, Keller 2001]
- 85000 2 * 85000, SDS-PAGE; Wolinella succinogenes [Schröder 1988]
- 85033 Da (1 * 85033, calculated and crystallization data); Rhodobacter capsulatus [Schneider 1996]
- 86000 Da (gel-filtration); thermophilic iron-oxidizing bacterium strain TI-1 [Sugio 1998]

pH optimum:
- 8 (about pH 8.0); Pyrococcus furiosus [Ma 1994]
- 8 (no activity is observed below pH 6.0, the activity gradually increases up to pH 8.0, above pH 8.0 the rate of non-enzymic sulfur disproportionation reaction is higher than the enzymic rate); Acidianus ambivalens [Laska 2003]
- 8.5; Pyrodictium abyssi [Dirmeier 1998, Keller 2001]
- 8.7-8.9; Sulfurospirillum deleyianum [Zöphel 1988, Fauque 1994]
- 9; thermophilic iron-oxidizing bacterium strain TI-1, Acidithiobacillus ferrooxidans [Sugio 1998, Ng 2000]

pH range:
- 6-8 (no activity is observed below pH 6.0, the activity gradually increases up to pH 8.0, above pH 8.0 the rate of non-enzymic sulfur disproportionation reaction is higher than the enzymic rate); Acidianus ambivalens [Laska 2003]
- 7.5-9.5; Pyrodictium abyssi [Dirmeier 1998, Keller 2001]

Temperature optimum:
- 60-70 °C; thermophilic iron-oxidizing bacterium strain TI-1 [Sugio 1998]
- 80 assay at; Pyrococcus furiosus [Selvaggi 1999]
- 90 °C (optimum temperature is at least 90°C); Pyrococcus furiosus [Ma 1994]

pH stability:
- 8-10 (complete loss of activity below pH 5); thermophilic iron-oxidizing bacterium strain TI-1 [Sugio 1998]

Thermal stability:
- 100 °C (below 85°C about 10% loss of activity); Pyrodictium abyssi [Dirmeier 1998, Keller 2001]
- 100 °C (enzyme extremely thermostable); Pyrodictium abyssi [Dirmeier 1998]
- 60 °C (100% activity for 30 min); thermophilic iron-oxidizing bacterium strain TI-1 [Sugio 1998]
- 70 °C (73% loss of activity for 30 min); thermophilic iron-oxidizing bacterium strain TI-1 [Sugio 1998]
- 80 °C (88% loss of activity for 30 min); thermophilic iron-oxidizing bacterium strain TI-1 [Sugio 1998]
- 90 °C (activity decreases with increasing temperatures above 90°C); Pyrococcus furiosus [Ma 1994]

Stability:
- anion exchange chromatography leads to severe loss of activity; Wolinella succinogenes [Schröder 1988]
- gel filtration leads to severe loss of activity; Wolinella succinogenes [Schröder 1988]
- glycerol does not stabilize during purification; Sulfurospirillum deleyianum [Z๖phel 1991]
- PMSF does not stabilize during purification; Sulfurospirillum deleyianum [Z๖phel 1991]
- sucrose density gradient centrifugation leads to severe loss of activity; Wolinella succinogenes [Schröder 1988]

Storage:
- room temperature, exposed to air, 24 h, 80% loss of activity; Pyrodictium abyssi [Dirmeier 1998]

Oxidation stability:
- enzyme labile under aerobic conditions, but stable under anaerobic conditions and in the presence of Na-hydrosulfite; Acidithiobacillus ferrooxidans [Ng 2000]
- PDH activity is oxygen labile in crude extracts; Thermotoga neapolitana [Childers 1994]
- the sulfur-reducing activity is irreversibly damaged by oxygen, anaerobic conditions: no loss of activity after one week, aerobic conditions: 80% loss of activity in 24 h; Pyrodictium abyssi [Dirmeier 1998, Keller 2001]

Organic solvents:
- octyl-2-D-glucopyranoside, 78% of activity; Sulfurospirillum deleyianum [Z๖phel 1991]
- Triton X-100; Wolinella succinogenes, Sulfurospirillum deleyianum [Fauque 1994]
- Triton X-100 (68,5% of activity); Sulfurospirillum deleyianum [Z๖phel 1991]

Crystal structure:
- sphericla protein consisting of four domains with a funnel-like cavity that leads to a freely accessible metal-ion redox center; Rhodobacter capsulatus [Schneider 1996]

Cloning:
- the SR gene cluster encompasses five ORFs with a total length of 7389 bp. The sreA gene encodes the 110000 Da subunit of SR. sreB encodes an FeS protein, sreC encodes a hydrophobic protein with 10 predicted transmembrane helices. The sreD gene encodes a putative hydrophilic FeS protein with 26 cysteine residues and of unknown cluster composition. The sreE gene encodes a protein with similarity to reductase assembly proteins; Acidianus ambivalens [Laska 2003]

Purification:
- aerobic and anaerobic conditions; Pyrococcus furiosus [Arendsen 1995]
- DEAE column chromatography, hydroxyapatite column chromatography, phenyl Sepharose column chromatography, and Superdex 200 gel filtration; Pyrococcus furiosus [Ma 2000]
- enzyme complex; Pyrodictium abyssi [Dirmeier 1998, Keller 2001]
- hydroxyapatite chromatography; Sulfurospirillum deleyianum [Z๖phel 1991]
- isolation and incorporation into liposomes; Wolinella succinogenes [Schröder 1988, Fauque 1994]
- partial, solubilized with Triton X-100; Sulfurospirillum deleyianum [Zöphel 1988]
- purification of enzyme by solubilísation with sodium deoxycholate, in presence of ACA and glycerol; Aquifex aeolicus [Guiral 2005]
- purified with 2-octylglucoside, not perchlorate or urea; Sulfurospirillum deleyianum [Z๖phel 1991]
- Q Sepharose column chromatography, hydroxyapatite column chromatography, and Mono Q column chromatography; Pyrococcus furiosus [Ma 1993]

References:
[Zöphel 1988] Zöphel, A.; Kennedy, M.C.; Beinert, H.; Kroneck, P.M.H. Investigations on microbial sulfur respiration (1988), Arch. Microbiol., 150, 72-77.
[Schröder 1988] Schröder, I.; Kröger, A.; Macy, J.M. Isolation of the sulphur reductase and reconstittutions of the sulphur respiration of Wolinella succinogenes (1988), Arch. Microbiol., 149, 572-579.
[Z๖phel 1991] Z๖phel, A.; Kennedy, M.C.; Beinert, H.; Kroneck, P.M.H. Investigations on microbial sulfur respiration. Isolation, purification, and characterization of cellular components from Spirillum 5175 (1991), Eur. J. Biochem., 195, 849-856.
[Klimmek 1999] Klimmek, O.; Stein, T.; Pisa, R.; Simon, J.; Kroger, A. The single cysteine residue of the Sud protein is required for its function as a polysulfide-sulfur transferase in Wolinella succinogenes (1999), Eur. J. Biochem., 263, 79-84.
[Fauque 1994] Fauque, G.D.; Klimmek, O.; Kroger, A. Sulfur reductases from spirilloid mesophilic sulfur-reducing eubacteria (1994), Methods Enzymol., 243, 367-383.
[Jankielewicz 1994] Jankielewicz, A.; Schmitz, R.A.; Klimmek, O.; Kroeger, A. Polysulfide reductase and formate dehydrogenase from Wolinella succinogenes contain molybdopterin guanine dinucleotide (1994), Arch. Microbiol., 162, 238-242.
[Arendsen 1995] Arendsen, A.F.; Veenhuizen, P.T.M.; Hagen, W.R. Redox properties of the sulfhydrogenase from Pyrococcus furiosus (1995), FEBS Lett., 368, 117-121.
[Childers 1994] Childers, S.E.; Noll, K.M. Characterization and regulation of sulfur reductase activity in Thermotoga neapolitana (1994), Appl. Environ. Microbiol., 60, 2622-2626.
[Dirmeier 1998] Dirmeier, R.; Keller, M.; Frey, G.; Huber, H.; Stetter, K.O. Purification and properties of an extremely thermostable membrane-bound sulfur-reducing complex from the hyperthermophilic Pyrodictium abyssi (1998), Eur. J. Biochem., 252, 486-491.
[Sugio 1998] Sugio, T.; Oda, K.; Matsumoto, K.; Takai, M.; Wakasa, S.; Kamimura, K. Purification and characterization of sulfur reductase from a moderately thermophilic bacterial strain, TI-1, that oxidizes iron (1998), Biosci. Biotechnol. Biochem., 62, 705-709.
[Keller 2001] Keller, M.; Dirmeier, R. Hydrogen-sulfur oxidoreductase complex from Pyrodictium abyssi (2001), Methods Enzymol., 331, 442-451.
[Laska 2000] Laska, S.; Kletzin, A. Improved purification of the membrane-bound hydrogenase-sulfur-reductase complex from thermophilic archaea using e-aminocaproic acid-containing chromatography buffers (2000), J. Chromatogr. B, 737, 151-160.
[Ng 2000] Ng, K.Y.; Sawada, P.; Inoue, S.; Kamimura, K.; Sugio, T. Purification and some properties of sulfur reductase from the iron-oxidizing bacterium Thiobacillus ferrooxidans NASF-1 (2000), J. Biosci. Bioeng., 90, 199-203.
[Ma 2000] Ma, K.; Weiss, R.; Adams, M.W.W. Characterization of hydrogenase II from the hyperthermophilic archaeon Pyrococcus furiosus and assessment of its role in sulfur reduction (2000), J. Bacteriol., 182, 1864-1871.
[Ma 1993] Ma, K.; Schicho, R.N.; Kelly, R.M.; Adams, M.W.W. Hydrogenase of the hyperthermophile Pyrococcus furiosus is an elemental sulfur reductase or sulfhydrogenase: Evidence for a sulfur-reducing hydrogenase ancestor (1993), Proc. Natl. Acad. Sci. USA, 90, 5341-5344.
[Laska 2003] Laska, S.; Lottspeich, F.; Kletzin, A. Membrane-bound hydrogenase and sulfur reductase of the hyperthermophilic and acidophilic archaeon Acidianus ambivalens (2003), Microbiology, 149, 2357-2371.
[Guiral 2005] Guiral, M.; Tron, P.; Aubert, C.; Gloter, A.; Iobbi-Nivol, C.; Giudici-Orticoni, M.T. A membrane-bound multienzyme, hydrogen-oxidizing, and sulfur-reducing complex from the hyperthermophilic bacterium Aquifex aeolicus (2005), J. Biol. Chem., 280, 42004-42015.
[Schneider 1996] Schneider, F.; Lowe, F.; Huber, R.; Schindelin, H.; Kisker, C.; Knablein, J. Crystal structure of dimethyl sulfoxide reductase from Rhodobacter capsulatus at 1.88 Ang resolution (1996), J. Mol. Biol., 263, 53-69.
[Yang 2010] Yang, H.; Lipscomb, G.L.; Keese, A.M.; Schut, G.J.; Thomm, M.; Adams, M.W.; Wang, B.C.; Scott, R.A. SurR regulates hydrogen production in Pyrococcus furiosus by a sulfur-dependent redox switch (2010), Mol. Microbiol., 77, 1111-1122.
[Ma 1994] Ma, K.; Hao, Z.; Adams, M. Hydrogen production from pyruvate by enzymes purified from the hyperthermophilic archaeon, Pyrococcus furiosus: A key role for NADPH (1994), FEMS Microbiol. Lett., 122, 245-250.
[Pedroni 1995] Pedroni, P.; Della Volpe, A.; Galli, G.; Mura, G.M.; Pratesi, C.; Grandi, G. Characterization of the locus encoding the [Ni-Fe] sulfhydrogenase from the archaeon Pyrococcus furiosus: evidence for a relationship to bacterial sulfite reductases (1995), Microbiology, 141, 449-458.
[Silva 1999] Silva, P.; De Castro, B.; Hagen, W. On the prosthetic groups of the NiFe sulfhydrogenase from Pyrococcus furiosus Topology, structure, and temperature-dependent redox chemistry (1999), J. Biol. Inorg. Chem., 4, 284-291 .
[Selvaggi 1999] Selvaggi, A.; Tosi, C.; Barberini, U.; Franchi, E.; Rodriguez, F.; Pedroni, P. In vitro hydrogen photoproduction using Pyrococcus furiosus sulfhydrogenase and TiO2 (1999), J. Photochem. Photobiol. A, 125, 107-112 .